Relations of Homo sapiens MAGEB3 in Comparative Toxicogenomics Database, through Pathway Commons
This database curates links between chemicals and genes. Its gene-to-gene pairs are inferred by rule, often only because both genes are linked to the same chemical, so the cited papers may not show a direct effect.

MAGEB3 is affected by CGP 52608 [PMID 28238834]; Licochalcone B [PMID 33647349]; aflatoxin B1 [PMID 27153756]; all-trans-retinoic acid [PMID 21934132]; benzo[a]pyrene [PMID 27901495].
MAGEB3 is in a complex with RORA.